Schematic diagram summarizing the ceramide metabolism pathway and effects of acid ceramidase (ASAH1) manipulation
Targeting Acid Ceramidase to Improve the Radiosensitivity of Rectal Cancer. Rachael E. Clifford, et al. Cells. 2020 Dec;9(12):2693. PMC7765421, F7

A schematic diagram summarizing the ceramide metabolism pathway and effects of acid ceramidase (ASAH1) manipulation.
